# hsa-miR-4457

Organism: Homo sapiens
Source: miRTarBase
Content: experimentally tested microRNA to target interactions; genes are those of the organism named

Weak evidence from HITS-CLIP, PMID 19536157 (7):
ACSBG1, CCDC152, CD101, DGKH, DLGAP3, TMEM81, ZNF780A

Weak evidence from HITS-CLIP, PMID 23313552 (16):
AGTRAP CGAS CHTOP FBXO45 ITGA3 LRTOMT MTFMT NSD1 OTUD3 PARP2 PJVK RNF115 STAT5A TTC21B ZNF264 ZNF652

Weak evidence from HITS-CLIP, PMID 23706177 (1):
DIP2A

Weak evidence from HITS-CLIP, PMID 23824327 (20):
- TM9SF4 (transmembrane 9 superfamily member 4)
- SLC38A1 (solute carrier family 38 member 1)
- THAP1 (THAP domain containing 1)
- SLC25A25 (solute carrier family 25 member 25)
- ZBTB37 (zinc finger and BTB domain containing 37)
- P2RY1 (purinergic receptor P2Y1)
- ZNF585A (zinc finger protein 585A)
- TRAPPC2L (trafficking protein particle complex subunit 2L)
- YY2 (YY2 transcription factor)
- SYTL4 (synaptotagmin like 4)
- GREB1 (growth regulating estrogen receptor binding 1)
- NOP53 (NOP53 ribosome biogenesis factor)
- CLSTN3 (calsyntenin 3)
- RASSF9 (Ras association domain family member 9)
- DEPTOR (DEP domain containing MTOR interacting protein)
- SAP30 (Sin3A associated protein 30)
- FOXR2 (forkhead box R2)
- IQCE (IQ motif containing E)
- TOGARAM2 (TOG array regulator of axonemal microtubules 2)
- YWHAB (tyrosine 3-monooxygenase/tryptophan 5-monooxygenase activation protein beta)

Weak evidence from HITS-CLIP, PMID 27418678 (4):
- ARL5C (ARF like GTPase 5C)
- NRIP3 (nuclear receptor interacting protein 3)
- RBM43 (RNA binding motif protein 43)
- STK4 (serine/threonine kinase 4)

Weak evidence from PAR-CLIP, PMID 20371350 (7):
EIF4EBP1, SIGLEC14, PTBP1, ARPP19, OTUD7B, TMED10, C9orf78

Weak evidence from PAR-CLIP, PMID 21572407 (7):
- CSRNP3 (cysteine and serine rich nuclear protein 3)
- SOBP (sine oculis binding protein homolog)
- DR1 (down-regulator of transcription 1)
- MOAP1 (modulator of apoptosis 1)
- POGZ (pogo transposable element derived with ZNF domain)
- TRIM36 (tripartite motif containing 36)
- WEE1 (WEE1 G2 checkpoint kinase)

Weak evidence from PAR-CLIP, PMID 22012620 (3):
USP46, SLCO1B3, GIGYF2

Weak evidence from PAR-CLIP, PMID 22100165 (1):
- LRATD2 (LRAT domain containing 2)

Weak evidence from PAR-CLIP, PMID 23446348 (9):
- RPL9 (ribosomal protein L9)
- HOXA5 (homeobox A5)
- UBN2 (ubinuclein 2)
- SUGT1 (SGT1 assembly cochaperone of MIS12 kinetochore complex)
- LSG1 (large 60S subunit nuclear export GTPase 1)
- SNRPB (small nuclear ribonucleoprotein polypeptides B and B1)
- SCUBE3 (signal peptide, CUB domain and EGF like domain containing 3)
- POP1 (POP1 ribonuclease P/MRP subunit)
- ZNF529 (zinc finger protein 529)

Weak evidence from PAR-CLIP, PMID 23592263 (8):
PDE4D, ANK1, EIF5AL1, GAN, CCDC117, TMEM214, GMFB, ZBTB40

Weak evidence from PAR-CLIP, PMID 24398324 (3):
HNRNPA1, PCMTD2, VAV3

Weak evidence from PAR-CLIP, PMID 26701625 (9):
DAZAP1, DCAF11, EIF5A, ERRFI1, NIBAN2, NOS1AP, RBM23, RUSF1, UBR4

Weak evidence from PAR-CLIP, PMID 27292025 (15):
- ATP5F1A (ATP synthase F1 subunit alpha)
- CLDN12 (claudin 12)
- EEF1A1 (eukaryotic translation elongation factor 1 alpha 1)
- GINM1 (glycosylated integral membrane protein 1)
- HMGN2 (high mobility group nucleosomal binding domain 2)
- NANOG (Nanog homeobox)
- PPFIBP1 (PPFIB scaffold protein 1)
- SLC49A4 (solute carrier family 49 member 4)
- STX3 (syntaxin 3)
- TXNDC16 (thioredoxin domain containing 16)
- YES1 (YES proto-oncogene 1, Src family tyrosine kinase)
- ZNF324B (zinc finger protein 324B)
- ZNF555 (zinc finger protein 555)
- ZNF713 (zinc finger protein 713)
- ZNF878 (zinc finger protein 878)
